A KEGG ortholog group

[Pathways]
* Shigellosis (map05131)

[Networks]
* Shigella (nt06182)
* NLR signaling (nt06521)
* Shigella IpaH7.8 to NLRP3 Inflammasome signaling pathway (N00948)

[Functional classification]
* Enzymes > 2. Transferases > 2.3  Acyltransferases > 2.3.2  Aminoacyltransferases > 2.3.2.27  RING-type E3 ubiquitin transferase

The ortholog described above: E3 ubiquitin-protein ligase IpaH7.8
KEGG ortholog K23834
Symbol: ipaH7.8
EC: 2.3.2.27

[Cross-references]
* COG: COG4886

[References]
* Buchrieser C et al. The virulence plasmid pWR100 and the repertoire of proteins secreted by the type III secretion apparatus of Shigella flexneri. Mol Microbiol 38:760-71 (2000) doi:10.1046/j.1365-2958.2000.02179.x
* Suzuki S et al. Shigella IpaH7.8 E3 ubiquitin ligase targets glomulin and activates inflammasomes to demolish macrophages. Proc Natl Acad Sci U S A 111:E4254-63 (2014) doi:10.1073/pnas.1324021111
